A compound

[Properties]
- Formula: C7H9N2O
- Exact mass: 137.0715
- Mol weight: 137.16

[Classification]
- Anatomical Therapeutic Chemical (ATC) classification > V VARIOUS > V03 ALL OTHER THERAPEUTIC PRODUCTS > V03A ALL OTHER THERAPEUTIC PRODUCTS > V03AB Antidotes > V03AB04 this compound

The compound described above: Pralidoxime
KEGG compound C07400

[Comment]
- ATC code: V03AB04
- Drug group: DG01153

[Cross-references]
- CAS: 6735-59-7
- PubChem: 9604
- NIKKAJI: J232.003G
